Organism: Aspergillus campestris IBT 28561
Core enzymes: NRPS-like

Genes, in cluster order
- cpsC (P168DRAFT_243945; XP_024689162.1): cytochrome P450 monooxygenase CpsC
- cpsA (P168DRAFT_275880; XP_024689163.1): NRPS-like carboxylic acid reductase CpsA
- cpsD (P168DRAFT_322179; XP_024689164.1): cytochrome P450 monooxygenase CpsD
- cpsE (P168DRAFT_285249; XP_024689165.1): acetyltransferase CpsE
- cpsB (P168DRAFT_299953; XP_024689166.1): short-chain dehydrogenase/reductase CpsB
- cpsF (P168DRAFT_322182; XP_024689167.1): methyltransferase CpsF

References: PMID 38527935, doi:10.1002/anie.202404000

The cluster makes campesine G (FunBGCs FBGC00706).